Category: Colon epithelium
Organism: Homo sapiens
Source: UniProt tissue, tissue

Members (4):
DNALI1, FCGBP, HPGD, TCF7L2